choline biosynthesis III

Organism: Homo sapiens
Source: HumanCyc (Pathway Commons 12) PWY-3561

Steps in order:

Step 1. phosphocholine + CTP + H+ → CDP-choline + diphosphate
Equation: CTP + H+ + phosphocholine → diphosphate + CDP-choline
Takes place in: cytosol
Enzyme or catalyst: CCT B (PCYT1B) [cytoplasm] | CCT A (PCYT1A) [membrane] (EC 2.7.7.15)
Followed by: step 2

Step 2. a 1,2-diacylglycerol + CDP-choline → a phosphatidylcholine + CMP + H+
Equation: CDP-choline + a 1,2-diacylglycerol → H+ [cytosol] + a phosphatidylcholine [cytosol] + CMP [cytosol]
Enzyme or catalyst: hCPT1 (CHPT1) [membrane] | hCEPT1 [membrane] (EC 2.7.8.2)
Where:
  a 1,2-diacylglycerol = 1,2-diacyl-sn-glycerol
Followed by: step 3

Step 3. a phosphatidylcholine + H2O → a 1,2-diacyl-sn-glycerol-3-phosphate + choline + H+
Equation: H2O + a phosphatidylcholine → a 1,2-diacyl-sn-glycerol-3-phosphate + H+ + choline
Takes place in: cytosol
Enzyme or catalyst: Hu-K4 (PLD3) | hPLD2 [plasma membrane] | hPLD1 [Golgi apparatus] | PLD 4 (PLD4) | PLD 6 (PLD6) (EC 3.1.4.4)
Where:
  a 1,2-diacyl-sn-glycerol-3-phosphate = phosphatidic acid

Genes (9): CEPT1, CHPT1, PCYT1A, PCYT1B, PLD1, PLD2, PLD3, PLD4, PLD6